L-rhamnose metabolism in Shigella dysenteriae serotype 1 (strain Sd197)

Class: Carbohydrate metabolism

Member: L-rhamnose mutarotase, gene rhaM (SDY_3845), UniProt Q32A67, EC 5.1.3.32
  alpha-L-rhamnose = beta-L-rhamnose [RHEA:25584]
  Location: Cytoplasm
  Evidence for the pathway: by sequence model
